Organism: Homo sapiens

Regulation collected from pathway and interaction resources:
NFKB1 (Nuclear factor NF-kappa-B p105 subunit) represses transcription of [this gene product] [TransmiR; PMID 24418602]

Target: hsa-miR-219a-1-3p
Identifier: MIMAT0004567